MNXR163725: (+)-cis,trans-nepetalactol,[reduced NADPH---hemoprotein reductase]:oxygen oxidoreductase (hydroxylating)

Reaction: 7-deoxyloganetate (MNXM10416) + 3 [Oxidized NADPH---hemoprotein reductase] (MNXM729103) + 4 H2O (WATER) = 3 [Reduced NADPH---hemoprotein reductase] (MNXM728239) + cis-trans-nepetalactol (MNXM735328) + 3 O2 (MNXM735438)
Not balanced or not checked.
Compounds:
- 7-deoxyloganetate (MNXM10416; chebi:76846), C10H13O4, charge -1, SMILES C[C@H]1CC[C@@H]2C(C(=O)[O-])=CO[C@@H](O)[C@@H]21
- [Oxidized NADPH---hemoprotein reductase] (MNXM729103; keggC:C03161)
- H2O (WATER; mnx:WATER), H2O, charge 0, SMILES [H]O[H]
- [Reduced NADPH---hemoprotein reductase] (MNXM728239; keggC:C03024)
- cis-trans-nepetalactol (MNXM735328; chebi:71494), C10H16O2, charge 0, SMILES CC1=COC(O)[C@H]2[C@@H]1CC[C@@H]2C
- O2 (MNXM735438; chebi:15379), O2, charge 0, SMILES O=O
EC numbers: 1.14.14.161 (nepetalactol monooxygenase)

The same reaction in each source database:
- KEGG R12230 ((+)-cis,trans-nepetalactol,[reduced NADPH---hemoprotein reductase]:oxygen oxidoreductase (hydroxylating)): cis-trans-Nepetalactol + 3 [Reduced NADPH---hemoprotein reductase] + 3 Oxygen <=> 7-Deoxyloganetate + 3 [Oxidized NADPH---hemoprotein reductase] + 4 H2O
